MNXR162569: R Hydroxyacyl CoANADP oxidoreductase

Reaction: 3 oxo 6Z dodedecenyl CoA (MNXM1091871) + NADPH (MNXM738702) = 3 hydroxy 6Z dodedecenyl CoA (MNXM1092440) + NADP(+) (MNXM5)
Not balanced or not checked.

The same reaction in each source database:
- BiGG RHACOAR121d6 (R Hydroxyacyl CoANADP oxidoreductase): Nicotinamide adenine dinucleotide phosphate + 3 hydroxy  6Z  dodedecenyl CoA = H+ + Nicotinamide adenine dinucleotide phosphate - reduced + 3 oxo  6Z  dodedecenyl CoA
